Pathway: fatty acid biosynthesis
Organism: Parasynechococcus marenigrum (strain WH8102)

Class: Lipid metabolism

Member: Acyl carrier protein, gene acpP (SYNW0143), UniProt Q7U9V9
  Location: Cytoplasm
  Function: Carrier of the growing fatty acid chain in fatty acid biosynthesis.
  Evidence for the pathway: by sequence model
